# FruR regulon

Organism: Chromohalobacter salexigens DSM 3043
Source: RegPrecise 3
Regulator type: Transcription factor
Regulation mode: repressor
Size: 10 genes in 5 operons
Method: comparative genomics reconstruction; positions are relative to the first gene's start codon

Regulated operons:
Operon COG2814
  Site: ACGCTGATTCGATTCAGCAC at -67 (score 4.8)
  COG2814 (Csal_0500): Sugar MFS transporter, AraJ family
Operon gap-pgk-fba
  Site: GAGCTGAATCGTGTCATGCC at -15 (score 5)
  gap (Csal_0372): NAD-dependent glyceraldehyde-3-phosphate dehydrogenase (EC 1.2.1.12)
  pgk (Csal_0371): Phosphoglycerate kinase (EC 2.7.2.3)
  fba (Csal_0370): Fructose-bisphosphate aldolase class II (EC 4.1.2.13)
Operon fruR
  Site: GGGCTGAATCGTGTCAGCTA at -161 (score 5.6)
  fruR (Csal_2649): Fructose operon transcriptional regulator FruR, LacI family
Operon pgi-pfkB
  Site: AAGCTGACACGATTCATCCA at -69 (score 5.8)
  pgi (Csal_0932): Glucose-6-phosphate isomerase (EC 5.3.1.9)
  pfkB (Csal_0931): Fructokinase (EC 2.7.1.4)
Operon fruB-fruK-fruA
  Site: TAGCTGACACGATTCAGCCC at -118 (score 5.6)
  fruB (Csal_2648): Phosphoenolpyruvate-protein phosphotransferase of PTS system (EC 2.7.3.9) / Fructose-specific phosphocarrier protein HPr (EC 2.7.1.69) / PTS system, fructose-specific IIA component (EC 2.7.1.69)
  fruK (Csal_2647): 1-phosphofructokinase (EC 2.7.1.56)
  fruA (Csal_2646): PTS system, fructose-specific IIB component (EC 2.7.1.69) / PTS system, fructose-specific IIC component (EC 2.7.1.69)

Biological process: Fructose utilization
Effector: Fructose-1-phosphate; Fructose-1,6-diphosphate
Regulator family: LacI
Regulator locus tag: Csal_2649
Regulog: FruR - Oceanospirillales/Alteromonadales
